# m7G(5')pppAm-mRNA
KEGG compound C01972
Also called: mRNA containing a 2'-O-methyladenosine cap; 5-(N7-Methyl 5-triphosphoguanosine)-2'-O-methyladenosine-[mRNA]

Properties
* Formula: C27H40N10O23P4R(C5H8O6PR)n

Reactions
* S-Adenosyl-L-methionine + m7G(5')pppAm-mRNA <=> S-Adenosyl-L-homocysteine + m7G(5')pppm6Am-mRNA (R03788, EC 2.1.1.62)

Comment
* Generic compound in reaction hierarchy

Cross-references
* PubChem: 5073
* ChEBI: 17851
